intraflagellar transport protein 172
KEGG ortholog K19676
Symbol: IFT172

Genes in model organisms:
* Homo sapiens (human): IFT172
* Drosophila melanogaster (fruit fly): 3L:<2229646..>2235253 Oseg2
* Caenorhabditis elegans (nematode): osm-1
* Rattus norvegicus (rat): Ift172
